3,3',5-triiodothyroacetic acid
Mus musculus, Comparative Toxicogenomics Database, MeSH C010642

Interactions in context:
- MED1 protein promotes the reaction [3,3',5-triiodothyroacetic acid results in increased activity of THRA protein] (PMID 16324150)
- 3,3',5-triiodothyroacetic acid binds to and results in increased activity of PPARG protein (PMID 33049310)
